Mechanisms of alternative splicing regulation at the transition from exon definition to intron definition

Organism: Plasmodium falciparum 3D7
Source: Malaria Parasite Metabolic Pathways (MPMP)

Category: Genetic Information Processing > Transcription- Biogenesis of RNA

Roles in the map and the genes that fill them:
- PTB: PF3D7_0606500 (polypyrimidine tract binding protein, putative)
- RBM5: PF3D7_1353400 (Ran-binding protein, putative)
- Tri-snRNP: PF3D7_0520300 (U6 snRNA-associated Sm-like protein LSm2, putative); PF3D7_0818000 (U4/U6.U5 small nuclear ribonucleoprotein, putative); PF3D7_0822800 (U5 small nuclear ribonucleoprotein 40 kda protein, putative); PF3D7_1003800 (U5 small nuclear ribonucleoprotein component, putative); PF3D7_1110200 (pre-mRNA-processing factor 6, putative); PF3D7_1343900 (U4/U6 small nuclear ribonucleoprotein PRP4, putative)
- Tr-snRNP: PF3D7_0822300 (small nuclear ribonucleoprotein G, putative); PF3D7_1309300 (U4/U6 small nuclear ribonucleoprotein PRP3, putative)
- U1: PF3D7_0812700 (U1 small nuclear ribonucleoprotein c, putative); PF3D7_1306900 (U1 small nuclear ribonucleoprotein A, putative); PF3D7_1367100 (U1 small nuclear ribonucleoprotein 70 kda homolog, putative)
- U2: PF3D7_0935000 (U2 small nuclear ribonucleoprotein B'', putative); PF3D7_1369700 (U2 small nuclear ribonucleoprotein A', putative)
